Curated chemical-gene interactions, Comparative Toxicogenomics Database
Organism: Homo sapiens

Effects on cell and tissue processes:
- the compound affects cellular calcium ion homeostasis, in Cell Line, Tumor (PMID 25900438)
- [the compound affects glutathione metabolic process] which results in decreased abundance of Glutathione, in Cell Line, Tumor (PMID 25900438)
- the compound results in increased positive regulation of apoptotic process, in Cell Line, Tumor (PMID 25900438)
- the compound affects regulation of mitochondrial membrane potential, in Cell Line, Tumor (PMID 25900438)

Compound: N-benzylpiperazine (MeSH C461488)
